MNXR184985: reaction in the MetaNetX namespace

Reaction: acetate (MNXM26) + Alcohols (MNXM491162) = Acetic ester (MNXM729090) + H2O (WATER)
Not balanced or not checked.
Compounds:
- acetate (MNXM26; chebi:30089), C2H3O2, charge -1, SMILES CC(=O)[O-]
- Alcohols (MNXM491162; seedM:cpd22318), HO*, charge 0, SMILES [*]O[H]
- Acetic ester (MNXM729090; seedM:cpd11966), C2H3O2*, charge 0, SMILES [*]OC(C)=O
- H2O (WATER; mnx:WATER), H2O, charge 0, SMILES [H]O[H]

The same reaction in each source database:
- ModelSEED rxn43136: H2O + Acetic ester = Acetate + H+ + Alcohols
